Protein: PPIA (peptidylprolyl isomerase A)
Species: Homo sapiens
Database: PhosphoSitePlus regulatory sites
Protein type: Cyclophilin; EC 5.2.1.8; Isomerase; RNA-binding
UniProt: P62937

Modified sites with a known effect (2):
- K82 acetylation: GKSIYGEkFEDENFI | domain Pro_isomerase | process: exocytosis, induced; cell adhesion, induced; signaling pathway regulation | note: secretion in VSMC, regulates VSMC activation pathway | PMID 24293519
- K125 acetylation: KTEWLDGkHVVFGKV | domain Pro_isomerase | process: exocytosis, induced; cell adhesion, induced; signaling pathway regulation | note: secretion in VSMC, regulates VSMC activation pathway | PMID 24293519
